squamocin
Homo sapiens, Comparative Toxicogenomics Database, MeSH C059660

Squamocin results in increased expression of mRNA:
- BAD, BAX (PMID 16154156)

Squamocin results in decreased expression of protein:
- CDC25C, CDK1 (PMID 16310807)

Squamocin results in increased expression of protein:
- CDKN1A, CDKN1B (PMID 16310807)

Squamocin results in increased activity of protein:
- CASP3 (PMID 16154156)

Squamocin results in increased cleavage of protein:
- PARP1 (PMID 16154156)

Effects on cell and tissue processes:
- Ouabain promotes the reaction [squamocin results in increased apoptotic process], in Jurkat Cells (PMID 19442964)
- squamocin results in increased apoptotic process, in Jurkat Cells (PMID 19442964)
- squamocin affects mitotic G1 phase, in Urinary Bladder, Cell Line, Tumor (PMID 16154156)
- squamocin results in increased negative regulation of G1/S transition of mitotic cell cycle, in Urinary Bladder, Cell Line, Tumor (PMID 16154156)
- squamocin results in increased negative regulation of G2/M transition of mitotic cell cycle, in K562 Cells (PMID 16310807)
- squamocin results in increased positive regulation of apoptotic process, in Urinary Bladder, Cell Line, Tumor (PMID 16154156)
- squamocin results in increased positive regulation of cysteine-type endopeptidase activity involved in apoptotic process, in Urinary Bladder, Cell Line, Tumor (PMID 16154156)
